Inorganic Ion Transport and Metabolism in an organism that the file does not name
Subsystem of OptFlux repository model iLB1027, a genome-scale metabolic model of an organism that the file does not name. It holds 2 reactions and 1 gene.
The model file names no subsystems; reactions are grouped by the subsystem or pathway that their identifiers have in BiGG, VMH, KEGG or MetaCyc, so a group may be only a fragment of its pathway.

- Selenite [extracellular space] <-> Selenite [cytoplasm]. Selenite transport via diffusion, no gene assigned.
- 2 trans,trans-Farnesyl diphosphate -> Diphosphate + Presqualene diphosphate in the cytoplasm. presqualene-diphosphate synthase (EC 2.5.1.103, 2.5.1.21, 2.5.1.96), encoded by G_308303.